putative membrane protein
KEGG ortholog K08986
Symbol: ycgQ

Functional classification:
* KEGG Orthology (KO) > Not Included in Pathway or Brite > Poorly characterized > General function prediction only

Genes in model organisms:
* Bacillus subtilis subsp. subtilis 168: ycgQ

Cross-references:
* COG: COG3689

References:
* Krol JE et al. SMU.746-SMU.747, a putative membrane permease complex, is involved in aciduricity, acidogenesis, and biofilm formation in Streptococcus mutans. J Bacteriol 196:129-39 (2014) PMID:24142257
